MNXR123581: trehalose-trans-methoxy-mono-mycolate transport

Reaction: H(+) (MNXM1) [side 1] + ADP (MNXM40333) [side 1] + trehalose-trans-methoxy-mono-mycolate (MNXM7835) [side 2] + phosphate (MNXM9) [side 1] = ATP (MNXM3) [side 1] + trehalose-trans-methoxy-mono-mycolate (MNXM7835) [side 1] + H2O (WATER) [side 1]
Mass and charge balanced. Transport between compartments.
Compounds:
- H(+) (MNXM1; mnx:PROTON), H, charge 1, SMILES [H+]
- ADP (MNXM40333; chebi:456216), C10H12N5O10P2, charge -3, SMILES NC1=NC=NC2=C1N=CN2[C@@H]1O[C@H](COP(=O)([O-])OP(=O)([O-])[O-])[C@@H](O)[C@H]1O
- trehalose-trans-methoxy-mono-mycolate (MNXM7835; metacycM:CPD1G-1346), C98H190O14, charge 0, SMILES CCCCCCCCCCCCCCCCCCCCCCCCCCC(C(=O)OC[C@H]1O[C@H](O[C@H]2O[C@H](CO)[C@@H](O)[C@H](O)[C@H]2O)[C@H](O)[C@@H](O)[C@@H]1O)[C@H](O)CCCCCCCCCCCCCCCC1CC1C(C)CCCCCCCCCCCCCCCC(OC)C(C)CCCCCCCCCCCCCCCCCC
- phosphate (MNXM9; chebi:43474), HO4P, charge -2, SMILES [H]OP(=O)([O-])[O-]
- ATP (MNXM3; chebi:30616), C10H12N5O13P3, charge -4, SMILES NC1=NC=NC2=C1N=CN2[C@@H]1O[C@H](COP(=O)([O-])OP(=O)([O-])OP(=O)([O-])[O-])[C@@H](O)[C@H]1O
- H2O (WATER; mnx:WATER), H2O, charge 0, SMILES [H]O[H]
EC numbers: 3.6.3.-; 7.5.2

The same reaction in each source database:
- MetaCyc RXN1G-472 (trehalose-trans-methoxy-mono-mycolate transport): ATP [inside] + trehalose-trans-methoxy-mono-mycolate [inside] + H2O [inside] => ADP [inside] + trehalose-trans-methoxy-mono-mycolate [outside] + phosphate [inside] + H+ [inside]
- ModelSEED rxn26665 (trehalose-trans-methoxy-mono-mycolate transport; RXN1G-472.cp): H2O [inside] + ATP [inside] + trehalose-trans-methoxy-mono-mycolate [inside] = ADP [inside] + Phosphate [inside] + H+ [inside] + trehalose-trans-methoxy-mono-mycolate [outside]
